Reaction: D-altronate = 2-dehydro-3-deoxy-D-gluconate + H2O
Mass and charge balanced.

The same reaction in each source database:
- BiGG: 2-Dehydro-3-deoxy-D-gluconate + H2O H2O = D-Altronate
- KEGG: D-Altronate <=> 2-Dehydro-3-deoxy-D-gluconate + H2O
- MetaCyc: D-altronate => H2O + 2-dehydro-3-deoxy-D-gluconate
- Rhea: D-altronate = 2-dehydro-3-deoxy-D-gluconate + H2O
- SABIO-RK: D-Altronate = H2O + 2-Dehydro-3-deoxy-D-gluconate
- ModelSEED: D-Altronate = H2O + 2-keto-3-deoxygluconate

Names: Altronate hydrolase; D-altronate hydro-lyase (2-dehydro-3-deoxy-D-gluconate-forming); D-Altronate hydro-lyase; D-altronate hydro-lyase; R01540; altronate dehydratase; altronate hydrolase; L-fuconate dehydratase
EC numbers: 4.2.1.68 (L-fuconate dehydratase); 4.2.1.7 (altronate dehydratase)
Source identifiers: BiGG ALTRH, KEGG R01540, MetaCyc ALTRODEHYDRAT-RXN, Rhea 15957, SABIO-RK 1704, ModelSEED rxn01122
MetaNetX MNXR138045
